Dias2019 - GSM model of S. pneumoniae R6 (BioModels BIOMD0000001090): Fatty acid biosynthesis
Organism: Streptococcus pneumoniae R6
38 reactions and 8 genes.

1. (R)-3-Hydroxydodecanoyl-[acp]<=>trans-Dodec-2-enoyl-[acp]+H2O (R04965_C3_cytop), EC 2.3.1.85, 2.3.1.86, 4.2.1.59
   (R)-3-Hydroxydodecanoyl-[acp] <=> H2O + trans-Dodec-2-enoyl-[acp]  (cytoplasmic)
   Genes: fabZ [spr0384]

2. Dodecanoyl-[acyl-carrierprotein]+NAD+<=>trans-Dodec-2-enoyl-[acp]+NADH+H+ (R04724_C3_cytop), EC 1.3.1.9, 2.3.1.86
   Dodecanoyl-[acyl-carrier protein] + NAD+ <=> NADH + H+ + trans-Dodec-2-enoyl-[acp]  (cytoplasmic)
   Genes: fabK [spr0379]

3. (3R)-3-Hydroxyoctanoyl-[acyl-carrierprotein]+NADP+<=>3-Oxooctanoyl-[acp]+NADPH+H+ (R04536_C3_cytop), EC 1.1.1.100, 2.3.1.85, 2.3.1.86
   (3R)-3-Hydroxyoctanoyl-[acyl-carrier protein] + NADP+ <=> 3-Oxooctanoyl-[acp] + H+ + NADPH  (cytoplasmic)
   Genes: fabG [spr0381] or fabG [spr0701] or spr0710

4. (3R)-3-Hydroxypalmitoyl-[acyl-carrierprotein]+NADP+<=>3-Oxohexadecanoyl-[acp]+NADPH+H+ (R04543_C3_cytop), EC 1.1.1.100, 2.3.1.85, 2.3.1.86
   (3R)-3-Hydroxypalmitoyl-[acyl-carrier protein] + NADP+ <=> 3-Oxohexadecanoyl-[acp] + H+ + NADPH  (cytoplasmic)
   Genes: fabG [spr0701] or spr0710 or fabG [spr0381]

5. (R)-3-Hydroxyhexanoyl-[acp]+NADP+<=>3-Oxohexanoyl-[acp]+NADPH+H+ (R04953_C3_cytop), EC 1.1.1.100, 2.3.1.85, 2.3.1.86
   NADP+ + (R)-3-Hydroxyhexanoyl-[acp] <=> 3-Oxohexanoyl-[acp] + H+ + NADPH  (cytoplasmic)
   Genes: spr0710 or fabG [spr0701] or fabG [spr0381]

6. Tetradecanoyl-[acp]+NAD+<=>trans-Tetradec-2-enoyl-[acp]+NADH+H+ (R04966_C3_cytop), EC 1.3.1.9, 2.3.1.86
   Tetradecanoyl-[acp] + NAD+ <=> NADH + H+ + trans-Tetradec-2-enoyl-[acp]  (cytoplasmic)
   Genes: fabK [spr0379]

7. (3R)-3-Hydroxytetradecanoyl-[acyl-carrierprotein]<=>trans-Tetradec-2-enoyl-[acp]+H2O (R04568_C3_cytop), EC 2.3.1.85, 2.3.1.86, 4.2.1.59
   (3R)-3-Hydroxytetradecanoyl-[acyl-carrier protein] <=> H2O + trans-Tetradec-2-enoyl-[acp]  (cytoplasmic)
   Genes: fabZ [spr0384]

8. Hexadecanoyl-[acp]+NAD+<=>trans-Hexadec-2-enoyl-[acp]+NADH+H+ (R04969_C3_cytop), EC 1.3.1.9, 2.3.1.86
   Hexadecanoyl-[acp] + NAD+ <=> NADH + H+ + trans-Hexadec-2-enoyl-[acp]  (cytoplasmic)
   Genes: fabK [spr0379]

9. (3R)-3-Hydroxypalmitoyl-[acyl-carrierprotein]<=>trans-Hexadec-2-enoyl-[acp]+H2O (R04544_C3_cytop), EC 2.3.1.85, 2.3.1.86, 4.2.1.59
   (3R)-3-Hydroxypalmitoyl-[acyl-carrier protein] <=> H2O + trans-Hexadec-2-enoyl-[acp]  (cytoplasmic)
   Genes: fabZ [spr0384]

10. Decanoyl-[acp]+NAD+<=>trans-Dec-2-enoyl-[acp]+NADH+H+ (R04961_C3_cytop), EC 1.3.1.9, 2.3.1.86
   Decanoyl-[acp] + NAD+ <=> NADH + H+ + trans-Dec-2-enoyl-[acp]  (cytoplasmic)
   Genes: fabK [spr0379]

11. (3R)-3-Hydroxydecanoyl-[acyl-carrierprotein]<=>trans-Dec-2-enoyl-[acp]+H2O (R04535_C3_cytop), EC 2.3.1.85, 2.3.1.86, 4.2.1.59
   (3R)-3-Hydroxydecanoyl-[acyl-carrier protein] <=> H2O + trans-Dec-2-enoyl-[acp]  (cytoplasmic)
   Genes: fabZ [spr0384]

12. (3R)-3-Hydroxyoctanoyl-[acyl-carrierprotein]<=>trans-Oct-2-enoyl-[acp]+H2O (R04537_C3_cytop), EC 2.3.1.85, 2.3.1.86, 4.2.1.59
   (3R)-3-Hydroxyoctanoyl-[acyl-carrier protein] <=> H2O + trans-Oct-2-enoyl-[acp]  (cytoplasmic)
   Genes: fabZ [spr0384]

13. Octanoyl-[acp]+NAD+<=>trans-Oct-2-enoyl-[acp]+NADH+H+ (R04958_C3_cytop), EC 1.3.1.9, 2.3.1.86
   Octanoyl-[acp] + NAD+ <=> NADH + H+ + trans-Oct-2-enoyl-[acp]  (cytoplasmic)
   Genes: fabK [spr0379]

14. Butyryl-[acp]+NAD+<=>But-2-enoyl-[acyl-carrierprotein]+NADH+H+ (R04429_C3_cytop), EC 1.3.1.9, 2.3.1.86
   Butyryl-[acp] + NAD+ <=> NADH + H+ + But-2-enoyl-[acyl-carrier protein]  (cytoplasmic)
   Genes: fabK [spr0379]

15. (3R)-3-Hydroxybutanoyl-[acyl-carrierprotein]<=>But-2-enoyl-[acyl-carrierprotein]+H2O (R04428_C3_cytop), EC 4.2.1.59
   (3R)-3-Hydroxybutanoyl-[acyl-carrier protein] <=> H2O + But-2-enoyl-[acyl-carrier protein]  (cytoplasmic)
   Genes: fabZ [spr0384]

16. (3R)-3-Hydroxydecanoyl-[acyl-carrierprotein]+NADP+<=>3-Oxodecanoyl-[acp]+NADPH+H+ (R04534_C3_cytop), EC 1.1.1.100, 2.3.1.85, 2.3.1.86
   NADP+ + (3R)-3-Hydroxydecanoyl-[acyl-carrier protein] <=> H+ + NADPH + 3-Oxodecanoyl-[acp]  (cytoplasmic)
   Genes: spr0710 or fabG [spr0701] or fabG [spr0381]

17. (R)-3-Hydroxydodecanoyl-[acp]+NADP+<=>3-Oxododecanoyl-[acp]+NADPH+H+ (R04964_C3_cytop), EC 1.1.1.100, 2.3.1.85, 2.3.1.86
   NADP+ + (R)-3-Hydroxydodecanoyl-[acp] <=> H+ + 3-Oxododecanoyl-[acp] + NADPH  (cytoplasmic)
   Genes: fabG [spr0701] or spr0710 or fabG [spr0381]

18. Hexanoyl-[acp]+NAD+<=>trans-Hex-2-enoyl-[acp]+NADH+H+ (R04955_C3_cytop), EC 1.3.1.9, 2.3.1.86
   Hexanoyl-[acp] + NAD+ <=> NADH + H+ + trans-Hex-2-enoyl-[acp]  (cytoplasmic)
   Genes: fabK [spr0379]

19. (R)-3-Hydroxyhexanoyl-[acp]<=>trans-Hex-2-enoyl-[acp]+H2O (R04954_C3_cytop), EC 2.3.1.85, 2.3.1.86, 4.2.1.59
   (R)-3-Hydroxyhexanoyl-[acp] <=> H2O + trans-Hex-2-enoyl-[acp]  (cytoplasmic)
   Genes: fabZ [spr0384]

20. (3R)-3-Hydroxytetradecanoyl-[acyl-carrierprotein]+NADP+<=>3-Oxotetradecanoyl-[acp]+NADPH+H+ (R04566_C3_cytop), EC 1.1.1.100, 2.3.1.85, 2.3.1.86
   NADP+ + (3R)-3-Hydroxytetradecanoyl-[acyl-carrier protein] <=> H+ + 3-Oxotetradecanoyl-[acp] + NADPH  (cytoplasmic)
   Genes: spr0710 or fabG [spr0381] or fabG [spr0701]

21. (3R)-3-Hydroxybutanoyl-[acyl-carrierprotein]+NADP+<=>Acetoacetyl-[acp]+NADPH+H+ (R04533_C3_cytop), EC 1.1.1.100, 2.3.1.85, 2.3.1.86
   NADP+ + (3R)-3-Hydroxybutanoyl-[acyl-carrier protein] <=> H+ + Acetoacetyl-[acp] + NADPH  (cytoplasmic)
   Genes: fabG [spr0701]

22. Hexadecanoyl-[acp]+H2O=>Acyl-carrierprotein+Hexadecanoicacid (R01706_C3_cytop), EC 2.3.1.85, 3.1.2.14
   H2O + Hexadecanoyl-[acp] => Acyl-carrier protein + Hexadecanoic acid  (cytoplasmic)
   Genes: spr1265

23. Acetyl-CoA+Acyl-carrierprotein=>CoA+Acetyl-[acyl-carrierprotein] (R01624_C3_cytop), EC 2.3.1.180, 2.3.1.85, 2.3.1.86
   Acetyl-CoA + Acyl-carrier protein => Acetyl-[acyl-carrier protein] + CoA  (cytoplasmic)
   Genes: fabH [spr0377]

24. Acetyl-[acyl-carrierprotein]+Malonyl-[acyl-carrierprotein]=>Acetoacetyl-[acp]+CO2+Acyl-carrierprotein (R04355_C3_cytop), EC 2.3.1.179, 2.3.1.180, 2.3.1.41, 2.3.1.85, 2.3.1.86
   Acetyl-[acyl-carrier protein] + Malonyl-[acyl-carrier protein] => Acyl-carrier protein + Acetoacetyl-[acp] + CO2  (cytoplasmic)
   Genes: fabH [spr0377]

25. Malonyl-CoA+Acyl-carrierprotein=>CoA+Malonyl-[acyl-carrierprotein] (R01626_C3_cytop), EC 2.3.1.39, 2.3.1.85, 2.3.1.86
   Acyl-carrier protein + Malonyl-CoA => CoA + Malonyl-[acyl-carrier protein]  (cytoplasmic)
   Genes: fabD [spr0380]

26. Decanoyl-[acp]+Malonyl-[acyl-carrierprotein]=>3-Oxododecanoyl-[acp]+CO2+Acyl-carrierprotein (R04963_C3_cytop), EC 2.3.1.179, 2.3.1.180, 2.3.1.41, 2.3.1.85, 2.3.1.86
   Malonyl-[acyl-carrier protein] + Decanoyl-[acp] => Acyl-carrier protein + 3-Oxododecanoyl-[acp] + CO2  (cytoplasmic)
   Genes: fabH [spr0377] or fabF [spr0382]

27. Dodecanoyl-[acyl-carrierprotein]+Malonyl-[acyl-carrierprotein]=>3-Oxotetradecanoyl-[acp]+CO2+Acyl-carrierprotein (R04726_C3_cytop), EC 2.3.1.179, 2.3.1.180, 2.3.1.41, 2.3.1.85, 2.3.1.86
   Dodecanoyl-[acyl-carrier protein] + Malonyl-[acyl-carrier protein] => 3-Oxotetradecanoyl-[acp] + Acyl-carrier protein + CO2  (cytoplasmic)
   Genes: fabF [spr0382] or fabH [spr0377]

28. Hexanoyl-[acp]+Malonyl-[acyl-carrierprotein]=>3-Oxooctanoyl-[acp]+CO2+Acyl-carrierprotein (R04957_C3_cytop), EC 2.3.1.179, 2.3.1.180, 2.3.1.41, 2.3.1.85, 2.3.1.86
   Hexanoyl-[acp] + Malonyl-[acyl-carrier protein] => 3-Oxooctanoyl-[acp] + Acyl-carrier protein + CO2  (cytoplasmic)
   Genes: fabF [spr0382] or fabH [spr0377]

29. Tetradecanoyl-[acp]+Malonyl-[acyl-carrierprotein]=>3-Oxohexadecanoyl-[acp]+CO2+Acyl-carrierprotein (R04968_C3_cytop), EC 2.3.1.179, 2.3.1.180, 2.3.1.41, 2.3.1.85, 2.3.1.86
   Tetradecanoyl-[acp] + Malonyl-[acyl-carrier protein] => 3-Oxohexadecanoyl-[acp] + Acyl-carrier protein + CO2  (cytoplasmic)
   Genes: fabH [spr0377] or fabF [spr0382]

30. Octanoyl-[acp]+Malonyl-[acyl-carrierprotein]=>3-Oxodecanoyl-[acp]+CO2+Acyl-carrierprotein (R04960_C3_cytop), EC 2.3.1.179, 2.3.1.180, 2.3.1.41, 2.3.1.85, 2.3.1.86
   Octanoyl-[acp] + Malonyl-[acyl-carrier protein] => Acyl-carrier protein + CO2 + 3-Oxodecanoyl-[acp]  (cytoplasmic)
   Genes: fabH [spr0377] or fabF [spr0382]

31. Butyryl-[acp]+Malonyl-[acyl-carrierprotein]=>3-Oxohexanoyl-[acp]+CO2+Acyl-carrierprotein (R04952_C3_cytop), EC 2.3.1.179, 2.3.1.180, 2.3.1.41, 2.3.1.85, 2.3.1.86
   Malonyl-[acyl-carrier protein] + Butyryl-[acp] => 3-Oxohexanoyl-[acp] + Acyl-carrier protein + CO2  (cytoplasmic)
   Genes: fabH [spr0377] or fabF [spr0382]

32. Hexadecanoyl-[acp]+Malonyl-[acyl-carrierprotein]=>3-Oxostearoyl-[acp]+Acyl-carrierprotein+CO2 (R07762_C3_cytop), EC 2.3.1.179, 2.3.1.199, 2.3.1.41
   Hexadecanoyl-[acp] + Malonyl-[acyl-carrier protein] => Acyl-carrier protein + CO2 + 3-Oxostearoyl-[acp]  (cytoplasmic)
   Genes: fabF [spr0382]

33. 3-Oxostearoyl-[acp]+NADPH+H+<=>3-Hydroxyoctadecanoyl-[acp]+NADP+ (R07763_C3_cytop), EC 1.1.1.100
   H+ + NADPH + 3-Oxostearoyl-[acp] <=> NADP+ + 3-Hydroxyoctadecanoyl-[acp]  (cytoplasmic)
   Genes: spr0710 or fabG [spr0381] or fabG [spr0701]

34. 3-Hydroxyoctadecanoyl-[acp]<=>(2E)-Octadecenoyl-[acp]+H2O (R07764_C3_cytop), EC 4.2.1.134
   3-Hydroxyoctadecanoyl-[acp] <=> H2O + (2E)-Octadecenoyl-[acp]  (cytoplasmic)

35. (2E)-Octadecenoyl-[acp]+NADH+H+<=>Octadecanoyl-[acyl-carrierprotein]+NAD+ (R07765_C3_cytop), EC 1.3.1.93
   NADH + (2E)-Octadecenoyl-[acp] + H+ <=> Octadecanoyl-[acyl-carrier protein] + NAD+  (cytoplasmic)

36. Tetradecanoyl-[acp]+H2O=>Acyl-carrierprotein+Tetradecanoicacid (R08159_C3_cytop), EC 3.1.2.14
   H2O + Tetradecanoyl-[acp] => Acyl-carrier protein + Tetradecanoic acid  (cytoplasmic)
   Genes: spr1265

37. Dodecanoyl-[acyl-carrierprotein]+H2O=>Acyl-carrierprotein+Dodecanoicacid (R04014_C3_cytop), EC 3.1.2.14, 3.1.2.21
   H2O + Dodecanoyl-[acyl-carrier protein] => Acyl-carrier protein + Dodecanoic acid  (cytoplasmic)
   Genes: spr1265

38. 1Acyl-ACP+500H20=>1Fattyacid+500ACP (Fatty_acid_cytop)
   H2O + Acyl-[acyl-carrier protein] => Acyl-carrier protein + Fatty acid  (cytoplasmic)

Genes: fabZ, fabG, spr0710, fabK, fabH, fabF, spr1265, fabD